Compound: Hypaconitine
KEGG compound C08688

[Properties]
Formula: C33H45NO10
Exact mass: 615.3043
Mol weight: 615.71

[Classification]
Phytochemical compounds > Alkaloids > Alkaloids derived by amination reactions > Terpenoid alkaloids

[Cross-references]
CAS: 6900-87-4
PubChem: 10881
KNApSAcK: C00001644
NIKKAJI: J55.076K
